ATP6V0A2 (Homo sapiens): relations recorded in Recon X
The pairs below are inferred automatically from reactions and complexes. Any citations are for those, not for the pair itself.

ATP6V0A2 catalyses a step that follows the step catalysed by ABTB2 [PMID 1657986, 10224039, 12054464, 12628346]; AQP8 [PMID 10224039, 12628346, 15749715]; CA1 [PMID 120192, 234739, 1554744, 2169869, 3080418, 4994926 and 21 more]; CA12 [PMID 7574487, 10224039, 11101628, 11172051, 11676494, 12628346 and 1 more]; CA13 [PMID 120192, 234739, 1554744, 2169869, 3080418, 4994926 and 21 more]; CA2 [PMID 120192, 234739, 1554744, 2169869, 3080418, 4994926 and 21 more]; CA3 [PMID 120192, 234739, 1554744, 2169869, 3080418, 4994926 and 21 more]; CA4 [PMID 7574487, 10224039, 11101628, 11172051, 11676494, 12628346 and 1 more]; CA7 [PMID 120192, 234739, 1554744, 2169869, 3080418, 4994926 and 21 more]; CA9 [PMID 7574487, 10224039, 11101628, 11172051, 11676494, 12628346 and 1 more]; CAT [PMID 1657986, 10224039, 12054464, 12628346]; ITPA [PMID 10224039, 10727395, 12628346]; NME1 [PMID 10224039, 12628346]; NME1-NME2 [PMID 10224039, 12628346]; NME2 [PMID 10224039, 12628346]; NME3 [PMID 10224039, 12628346]; NME4 [PMID 10224039, 12628346]; NME5 [PMID 10224039, 12628346]; NME6 [PMID 10224039, 12628346]; NME7 [PMID 10224039, 12628346]; NUDT2 [PMID 7767787, 9479504, 10224039, 12628346]; PKLR [PMID 1896471, 2040271, 3126495, 10224039, 11960989, 12628346 and 5 more]; PKM [PMID 1896471, 2040271, 3126495, 10224039, 11960989, 12628346 and 5 more]; SGPL1 [PMID 1459, 8132483, 10224039, 12628346, 14598172, 18406340]; SLC25A19 [PMID 10224039, 11226231, 12628346].
ATP6V0A2 catalyses a step that follows the step catalysed by SLC25A4 [PMID 2648994, 5840415, 5857365, 9587671, 10224039, 11809823 and 4 more]; SLC5A1 [PMID 2490366, 8063771, 10224039, 11024018, 11034615, 12628346 and 1 more]; TMEM54 [PMID 10224039, 12628346].
ATP6V0A2 catalyses a step that precedes the step catalysed by AK1 [PMID 40615, 10224039, 11912132, 12628346, 17662945]; AK5 [PMID 9434148, 10224039, 12628346]; AK7 [PMID 10224039, 12628346]; GUK1 [PMID 177353, 211390, 6248551, 8663313, 10224039, 12628346 and 1 more]; MTAP [PMID 2543672, 3091600, 6785752, 10224039, 12628346, 16000004 and 2 more]; NME1 [PMID 10224039, 12628346]; NME1-NME2 [PMID 10224039, 12628346]; NME2 [PMID 10224039, 12628346]; NME3 [PMID 10224039, 12628346]; NME4 [PMID 10224039, 12628346]; NME5 [PMID 10224039, 12628346]; NME6 [PMID 10224039, 12628346]; NME7 [PMID 10224039, 12628346]; PKLR [PMID 1896471, 2040271, 3126495, 10224039, 11960989, 12628346 and 5 more]; PKM [PMID 1896471, 2040271, 3126495, 10224039, 11960989, 12628346 and 5 more]; PYGB [PMID 2667896, 3346228, 10224039, 10949035, 12628346, 17662945]; PYGL [PMID 2667896, 3346228, 10224039, 10949035, 12628346, 17662945]; PYGM [PMID 2667896, 3346228, 10224039, 10949035, 12628346, 17662945]; RRM1 [PMID 10224039, 12628346, 14729598]; RRM2 [PMID 10224039, 12628346, 14729598]; SGPL1 [PMID 1459, 8132483, 10224039, 12628346, 14598172, 18406340]; SLC25A4 [PMID 2648994, 5840415, 5857365, 9587671, 10224039, 11809823 and 4 more]; TMEM54 [PMID 10224039, 12628346].
ATP6V0A2 controls consumption of ATP(4-) [PMID 10224039, 12628346, 17662945]; water [PMID 10224039, 12628346, 17662945].
ATP6V0A2 controls production of ADP [PMID 10224039, 12628346]; hydrogenphosphate [PMID 10224039, 12628346, 17662945]; proton [PMID 10224039, 12628346].
ATP6V0A2 is in a complex with ATP6V0B [PMID 14681455, 32001091, 33065002]; ATP6V0C [PMID 14681455, 32001091, 33065002]; ATP6V0D1; ATP6V0D2; ATP6V0E1.